Proposed biosynthetic pathway of stenothricin
PMC3919142
